Regulon: T-box(Gly) regulon
Species: Lactobacillus brevis ATCC 367
Database: RegPrecise 3
Biological process: Amino acid metabolism
Effector: Gly-tRNA
Regulator family: RF00230
Regulog: T-box(Gly) - Lactobacillaceae
Regulator type: RNA regulatory element
Size: 2 genes in 1 operons
Method: comparative genomics reconstruction; positions are relative to the first gene's start codon

Regulated operons:
Operon glyQ-glyS
  Element: AGTCGATTATGATGA... at -245 (score 58.4)
  glyQ (LVIS_0753): Glycyl-tRNA synthetase alpha chain (EC 6.1.1.14)
  glyS (LVIS_0754): Glycyl-tRNA synthetase beta chain (EC 6.1.1.14)
